Relations of Homo sapiens ZKSCAN2 in Comparative Toxicogenomics Database, through Pathway Commons
Gene-to-gene relations here were derived automatically, often by joining two papers through a shared chemical. They need not mean that one gene acts on the other.

ZKSCAN2 is affected by 1,1,1-Trichloro-2-(o-chlorophenyl)-2-(p-chlorophenyl)ethane [PMID 19371625]; CGP 52608 [PMID 28238834]; Resveratrol [PMID 19371625]; aflatoxin B1 [PMID 27153756]; benzo[a]pyrene [PMID 27901495]; bisphenol A [PMID 19371625]; cyclosporin A [PMID 25562108]; genistein [PMID 19371625]; methyl methanesulfonate [PMID 23649840]; sodium arsenite [PMID 22714537]; temozolomide [PMID 31758290]; zearalenone [PMID 19371625].
ZKSCAN2 is in a complex with RORA.